MNXR137467: 3-Hydroxyisobutyrate-dehydrogenase

Reaction: NADH + (R)-2-methyl-3-oxopropanoate + H(+) = 3-hydroxy-2-methylpropanoate + NAD(+)
Mass and charge balanced.

The same reaction in each source database:
- ModelSEED rxn13422 (3-Hydroxyisobutyrate-dehydrogenase; 3HIBUTD): NAD + 3-Hydroxyisobutyrate = NADH + H+ + R-Methylmalonate-semialdehyde
